Transferred to 1.14.20.4
EC 1.14.11.19
Class: Oxidoreductases > Acting on paired donors, with incorporation or reduction of molecular oxygen > With 2-oxoglutarate as one donor, and incorporation of one atom of oxygen into each donor

## Comment
Transferred entry: anthocyanidin synthase. Now EC 1.14.20.4, anthocyanidin synthase

## History
EC 1.14.11.19 created 2001, modified 2017, deleted 2018
